Candidate Homo sapiens genes, from OCR of the figure and alias matching: SIRPA, CD47, SRC, BNIP3, BCL2

Caption: Engagement of CD47 by TSP1 inhibits its lateral interaction with VEGFR2 and modulates signaling mediated by Ca2+, cGMP, and cAMP in vascular cells. CD47 ligation also controls cell survival via mitochondrial dependent pathways mediated by translocation of BNIP3 and suppression of a protective autophagy pathway that blocks apoptosis. CD47 also serves as the counter-receptor for SIRPα. Engagement of SIRPα on phagocytic cells suppresses phagocytic killing of target cells.
Paper: Therapeutic opportunities for targeting the ubiquitous cell surface receptor CD47. David R. Soto-Pantoja, et al. Expert Opin Ther Targets. ;17(1):89-103. PMC3564224, Fig. 2
Pathway figure: Therapeutic opportunities for targeting the ubiquitous cell surface receptor CD47
